Carbon Monoxide Signaling in Human Red Blood Cells: Evidence for Pentose Phosphate Pathway Activation and Protein Deglutathionylation
Carbon Monoxide Signaling in Human Red Blood Cells: Evidence for Pentose Phosphate Pathway Activation and Protein Deglutathionylation. Alessio Metere, et al. Antioxid Redox Signal. 2014 Jan 20;20(3):403-416. PMC3894680, F8

Intracellular GSH sources and effects of CO treatment on RBC thiol homeostasis. (A) Sources of GSH. Besides de novo synthesis, GSH content can be regulated by the reduction of GSSG, dependent on glutathione reductase (GR) and mediated by the PPP oxidative branch or by protein de-glutathionylation, that is, the release of GSH from mixed disulfides formed with redox-sensitive Cys residues of proteins (P-S-SG). Deglutathionylation may be achieved by changes in the intracellular redox status (increase in reduced thiols, changes in GSH/GSSG ratio, and thiol-disulphide exchange with GSH) or by enzymatic reduction mediated by glutaredoxin (Grx), GR, the thioredoxin/thioredoxin reductase (Trx/TrxR) system, and/or sulfiredoxin (Srx). (B) Mechanisms hypothesized to contribute to the CO-dependent GSH increase in RBCs. The major mechanism hypothesized is Hb deglutathionylation mediated mainly by conformational changes induced by CO binding and, to a lesser extent, by the de-glutathionylating activity of GR. The latter contribution might be supported by a minor mechanism linked to the activation of PPP (gray pathway) and boosted by the binding of COHb to the RBC membrane. COHb, being in a relaxed conformation similar to the oxygenated form, does not trigger glycolysis (black pathway) even when bound to the cell membrane. Indeed, GAPDH, and presumably the other GE (phosphofructokinase, aldolase, piruvate kinase, and lactate dehydrogenase), are not released in their activated form into the RBC cytoplasm from Band 3, their membrane binding dock. Its metabolic consumption by the glycolytic pathway being prevented, glucose is then forced to enter PPP, similar to what occurs in RBCs under high oxygen saturation conditions (). The increased NADPH production might support the activation of GR, which reduces GSSG and promotes Hb deglutathionylation.
